# IgE - Ig lambda 3 immunoglobulin complex, constant regions
Organism: Homo sapiens
Complex Portal accession: CPX-6972
Also called: IgA antibody complex
Assembly: Heterotetramer

Membrane-bound or secreted glycoprotein produced by B lymphocytes. In the recognition phase of humoral immunity, the membrane-bound immunoglobulins serve as receptors which, upon binding of a specific antigen, trigger the clonal expansion and differentiation of B lymphocytes into immunoglobulin-secreting plasma cells. Secreted immunoglobulins (also known as antibodies) mediate the effector phase of humoral immunity, which results in the elimination of bound antigens. IgE is associated with hypersensitivity, allergies and a response to parasitic worms. Binds with extremely high affinity to FcERI/MS4A2 (Q01362) which is expressed on mast cells, basophils, Langerhans cells and eosinophils, up-regulating the FceR on these cells.

Properties: Immunoglobulins consist of two heavy (H) and two light (L) chain subunits. All subunits both contain extracellular constant and variable domains; the variable domains are omitted from this entry as they are unique to each B cell. The antigen binding site is formed by three regions of sequence variability (the complementarity determining regions, or CDRs) of one heavy chain pairing with the three CDRs of its associated light chain. The variable domains are assembled by a process called V-(D)-J rearrangement and can then be subjected to somatic hypermutations which, after exposure to antigen and selection, allow affinity maturation for a particular antigen. Thus, each immunoglobulin has two antigen binding sites with remarkable affinity for a specific antigen.

Gene Ontology: plasma membrane (GO:0005886); adaptive immune response (GO:0002250); antigen binding (GO:0003823); immunoglobulin receptor binding (GO:0034987); B cell receptor signaling pathway (GO:0050853); extracellular space (GO:0005615); IgE immunoglobulin complex (GO:0071742)

Components:
IGHE (Immunoglobulin heavy constant epsilon, UniProt P01854), 2 copies
IGLC3 (Immunoglobulin lambda constant 3, UniProt P0DOY3), 2 copies

Reactome: R-HSA-1591211
Evidence: biological system reconstruction evidence based on inference from background scientific knowledge used in manual assertion (ECO:0005547)
References: PMID 20176268